probable transporter DNA-damage-inducible protein F (PA4821); also called dinF

Organism: Pseudomonas aeruginosa PAO1
Location: Cytoplasmic Membrane
General function: transmembrane transport, drug transmembrane transport
Specific function: drug transmembrane transporter activity, antiporter activity

Gene Ontology:
Component: membrane
Function: drug transmembrane transporter activity; antiporter activity
Process: transmembrane transport; drug transmembrane transport